microRNA: hsa-miR-31-5p
Species: Homo sapiens
Database: DIANA-TarBase

Experimentally supported targets (105):
- GNA13 (G protein subunit alpha 13)
- CCNB2 (cyclin B2)
- PDCD11 (programmed cell death 11)
- SVEP1 (sushi, von Willebrand factor type A, EGF and pentraxin domain containing 1)
- PPP3R1 (protein phosphatase 3 regulatory subunit B, alpha)
- GPX7 (glutathione peroxidase 7)
- RICTOR (RPTOR independent companion of MTOR complex 2)
- VPS35 (VPS35 retromer complex component)
- CYB5R3 (cytochrome b5 reductase 3)
- NAE1 (NEDD8 activating enzyme E1 subunit 1)
- RETREG3 (reticulophagy regulator family member 3)
- PIK3R4 (phosphoinositide-3-kinase regulatory subunit 4)
- MCU (mitochondrial calcium uniporter)
- BEX3 (brain expressed X-linked 3)
- ARHGEF2 (Rho/Rac guanine nucleotide exchange factor 2)
- SYNE1 (spectrin repeat containing nuclear envelope protein 1)
- DKK1 (dickkopf Wnt signaling pathway inhibitor 1)
- S100A11 (S100 calcium binding protein A11)
- SHLD2 (shieldin complex subunit 2)
- NEK9 (NIMA related kinase 9)
- YY1 (YY1 transcription factor)
- SELE (selectin E)
- EIF4EBP2 (eukaryotic translation initiation factor 4E binding protein 2)
- LARP1 (La ribonucleoprotein 1, translational regulator)
- ASL (argininosuccinate lyase)
- APH1A (aph-1A gamma-secretase subunit)
- C2CD3 (C2 domain containing 3 centriole elongation regulator)
- IGFBP7 (insulin like growth factor binding protein 7)
- NRP1 (neuropilin 1)
- NFKB1 (nuclear factor kappa B subunit 1)
- IPO8 (importin 8)
- ABL2 (ABL proto-oncogene 2, non-receptor tyrosine kinase)
- SPRY4 (sprouty RTK signaling antagonist 4)
- PRDX3 (peroxiredoxin 3)
- ASPM (assembly factor for spindle microtubules)
- CKAP4 (cytoskeleton associated protein 4)
- CALM1 (calmodulin 1)
- SCD (stearoyl-CoA desaturase)
- INSIG1 (insulin induced gene 1)
- COL1A1 (collagen type I alpha 1 chain)
- TET3 (tet methylcytosine dioxygenase 3)
- SGPP2 (sphingosine-1-phosphate phosphatase 2)
- LTBP1 (latent transforming growth factor beta binding protein 1)
- HIF1AN (hypoxia inducible factor 1 subunit alpha inhibitor)
- SPATA13 (spermatogenesis associated 13)
- LPAR1 (lysophosphatidic acid receptor 1)
- TIMP2 (TIMP metallopeptidase inhibitor 2)
- CSNK1E (casein kinase 1 epsilon)
- REPS2 (RALBP1 associated Eps domain containing 2)
- STK40 (serine/threonine kinase 40)
- STARD13 (StAR related lipid transfer domain containing 13)
- RPL5 (ribosomal protein L5)
- SLC1A5 (solute carrier family 1 member 5)
- HLA-A (major histocompatibility complex, class I, A)
- PPP1CC (protein phosphatase 1 catalytic subunit gamma)
- SPRED1 (sprouty related EVH1 domain containing 1)
- CD59 (CD59 molecule (CD59 blood group))
- AFAP1 (actin filament associated protein 1)
- RGS4 (regulator of G protein signaling 4)
- ARLN (allregulin)
- GNAQ (G protein subunit alpha q)
- EML5 (EMAP like 5)
- GSDME (gasdermin E)
- SLC25A5 (solute carrier family 25 member 5)
- USP42 (ubiquitin specific peptidase 42)
- FAT4 (FAT atypical cadherin 4)
- NSD1 (nuclear receptor binding SET domain protein 1)
- RASA1 (RAS p21 protein activator 1)
- YWHAE (tyrosine 3-monooxygenase/tryptophan 5-monooxygenase activation protein epsilon)
- SYNJ2 (synaptojanin 2)
- IL1R1 (interleukin 1 receptor type 1)
- DAB2 (DAB adaptor protein 2)
- TOMM20 (translocase of outer mitochondrial membrane 20)
- MAP1B (microtubule associated protein 1B)
- CREG1 (cellular repressor of E1A stimulated genes 1)
- ANXA2 (annexin A2)
- ZFP36L1 (ZFP36 like 1 zinc finger CCCH-type)
- UBA6 (ubiquitin like modifier activating enzyme 6)
- ARHGAP29 (Rho GTPase activating protein 29)
- PTPN14 (protein tyrosine phosphatase non-receptor type 14)
- SIKE1 (suppressor of IKBKE 1)
- OXSR1 (oxidative stress responsive kinase 1)
- ZNF644 (zinc finger protein 644)
- WSB2 (WD repeat and SOCS box containing 2)
- RCAN2 (regulator of calcineurin 2)
- SPARC (secreted protein acidic and cysteine rich)
- PPHLN1 (periphilin 1)
- MYADM (myeloid associated differentiation marker)
- COMMD10 (COMM domain containing 10)
- B4GALT1 (beta-1,4-galactosyltransferase 1)
- RNF213 (ring finger protein 213)
- ASH1L (ASH1 like histone lysine methyltransferase)
- AMOTL2 (angiomotin like 2)
- WDFY3 (WD repeat and FYVE domain containing 3)
- TTLL4 (tubulin tyrosine ligase like 4)
- ABCA5 (ATP binding cassette subfamily A member 5)
- ZNFX1 (zinc finger NFX1-type containing 1)
- ATRX (ATRX chromatin remodeler)
- PPP2R2A (protein phosphatase 2 regulatory subunit Balpha)
- PLIN5 (perilipin 5)
- TAGLN (transgelin)
- EAPP (E2F associated phosphoprotein)
- RNF19A (ring finger protein 19A, RBR E3 ubiquitin protein ligase)
- DCBLD2 (discoidin, CUB and LCCL domain containing 2)
- NUP188 (nucleoporin 188)
